Type: peptide, approved drug

Targets:
- CD80 [CD80] (fusion protein, inhibition; human; PMID 19300198)
- CD86 [CD86] (fusion protein, inhibition, selective; human; PMID 19300198)

Ligand: belatacept